Activation, JNK
Key event 1292, AOP-Wiki

Level of organisation: Cellular
Cell type: eukaryotic cell
Component: process signaling (GO:0023052), object JNK Mitogen-Activated Protein Kinases (D048031), action increased
Upstream events: Peptide Oxidation; Toll-like receptor 4 activation
Downstream events: Activation, FOXO; Activator protein 1 activation; Pin-1 activation

Part of:
- Activation of c-Jun N-terminal kinase (JNK) and Forkhead box O (FOXO) and reduction of WNT pathways leading to reproductive failure: Integrated multi-OMICS approach for AOP building (AOP 210, as key event)
- Toll-like receptor 4 activation and peroxisome proliferator-activated receptor gamma inactivation leading to pulmonary fibrosis (AOP 347, as key event)